Klra20 (MGI:MGI:2136937)
Organism: Mus musculus
Type: Gene Ontology causal activity model

Annotated activities:
- Klra20 has no recorded molecular function [no data found: GO_REF:0000015]
- Klra20 has no recorded biological process [no data found: GO_REF:0000015]
Other statements:
- Klra20 (located in plasma membrane) [author statement supported by traceable reference: PMID 11290784]